# L-Glutamine + AMP <=> (2S)-5-[(5'-Adenylyl)oxy]-5-imino-2-aminopentanoate + H2O
KEGG reaction R13608

## Equation
L-Glutamine + AMP <=> (2S)-5-[(5'-Adenylyl)oxy]-5-imino-2-aminopentanoate + H2O

## Enzymes
- 3-cyano-L-homoalanine synthase (EC 4.2.1.186)

## Comment
- the second step of three-step reaction (see R13610, R00087+R16308+R13609)
